Folate Metabolism in an organism that the file does not name
Subsystem of Published model iCB925, a genome-scale metabolic model of an organism that the file does not name. It holds 11 reactions and 10 genes.
The model file names no subsystems; reactions are grouped by the subsystem or pathway that their identifiers have in BiGG, VMH, KEGG or MetaCyc, so a group may be only a fragment of its pathway.

- fol + nadph → dhf + nadp in the cytoplasm. Folate reductase (EC 1.5.1.3), encoded by Cbei_2234 or Cbei_4953.
- 5fthf + atp ⇌ adp + methf + pi in the cytoplasm. 5 formethyltetrahydrofolate cyclo ligase (EC 6.3.3.2), encoded by Cbei_0291.
- h2o + methf ⇌ 10fthf + h in the cytoplasm. Methenyltetrahydrofolate cyclohydrolase (EC 1.5.1.15, 3.5.4.9), encoded by Cbei_1702 or Cbei_0101.
- atp + for + thf ⇌ 10fthf + adp + pi in the cytoplasm. FTHFL, encoded by Cbei_0101.
- methf + nadph → mlthf + nadp in the cytoplasm. Methylenetetrahydrofolate dehydrogenase (NADP) (EC 1.5.1.5), encoded by Cbei_1702.
- 2 h + mlthf + nadh → 5mthf + nad in the cytoplasm. 5,10-methylenetetrahydrofolate reductase (NADH) (EC 1.5.1.20), encoded by Cbei_1828.
- 2 h + mlthf + nadph → 5mthf + nadp in the cytoplasm. 5 10 methylenetetrahydrofolatereductase  NADPH (EC 1.5.1.20), encoded by Cbei_1828.
- gcald + h2o + nad ⇌ glyclt + 2 h + nadh in the cytoplasm. Glycolaldehyde dehydrogenase (EC 1.2.1.21), encoded by Cbei_4936.
- 2ahhmp + atp → 2ahhmd + amp + h in the cytoplasm. 2-amino-4-hydroxy-6-hydroxymethyldihydropteridine diphosphokinase, encoded by Cbei_0207.
- 2ahhmd + 4abz → dhpt + ppi in the cytoplasm. Dihydropteroate synthase (EC 2.5.1.15), encoded by Cbei_0206.
- atp + glu-L + thf ⇌ adp + h + pi + thfglu in the cytoplasm. TetrahydrofolateL glutamate gamma ligase  ADP forming (EC 6.3.2.17), encoded by Cbei_1784.

Genes: Cbei_0206, Cbei_2234, Cbei_4953, Cbei_0291, Cbei_0101, Cbei_4936, Cbei_0207, Cbei_1702, Cbei_1828, Cbei_1784